sigJ regulon
Mycobacterium tuberculosis H37Rv, Abasy Atlas

Regulator gene: ECF RNA polymerase sigma factor SigJ

Activated targets (3):
- sigI, ECF RNA polymerase sigma factor SigI: strong evidence
- sigJ, ECF RNA polymerase sigma factor SigJ: strong evidence
- sigD, ECF RNA polymerase sigma factor SigD: strong evidence
